Oral and Topical Vitamin D, Sunshine, and UVB Phototherapy Safely Control Psoriasis in Patients with Normal Pretreatment Serum 25-Hydroxyvitamin D Concentrations: A Literature Review and Discussion of Health Implications
Oral and Topical Vitamin D, Sunshine, and UVB Phototherapy Safely Control Psoriasis in Patients with Normal Pretreatment Serum 25-Hydroxyvitamin D Concentrations: A Literature Review and Discussion of Health Implications. Patrick J. McCullough, et al. Nutrients. 2021 May;13(5):1511. PMC8146035, F1

The metabolic pathway of calcitriol production from 7-dehydrocholesterol in the skin after interaction with UVB radiation present in sunshine or UVB phototherapy.
